Pathway figure: Regulation of G1/S transition by the Cdh1/APC-Skp2-p27 cascade in colon cancer Cdh1/APC is critical in regulating Skp2-p27-cyclin E/CDK2 axis, resulting in averting abnormal entry of S phase
Paper: Regulation of Skp2-p27 Axis by the Cdh1/Anaphase-Promoting Complex Pathway in Colorectal Tumorigenesis. Takeo Fujita, et al. Am J Pathol. 2008 Jul;173(1):217-228. PMC2438299, F6
Text mining of the figure suggests these Homo sapiens genes: SKP2, CDK2, CDK1
